3-hydroxy-eicosatrienoyl [acp] (cpd22064) in ModelSEED biochemistry

Synonyms: 3-hydroxy-linolenoyl-acp

MetaCyc 3-hydroxy-linolenoyl-acp

Formed in:
- H+ + 3-oxo-eicosatrienoyl [acp] + NADH-P-OR-NOP <=> 3-hydroxy-eicosatrienoyl [acp] + NAD-P-OR-NOP (rxn23297, EC 1.1.1.100)
Consumed in:
- 3-hydroxy-eicosatrienoyl [acp] <=> H2O + eicosatrienoyl-2-enoyl [acp] (rxn23304, EC 4.2.1.-)